MNXR179216: Fatty acid biosynthesis (n-C18:2)

Reaction: 7 CO2 (MNXM13) + Octadecynoyl-ACP (MNXM147243) + 14 NADP(+) (MNXM5) + 7 ACP (MNXM740696) + 8 H2O (WATER) = acetoacetyl-[acp] (MNXM727386) + 7 Malonyl-acyl-carrierprotein- (MNXM731940) + 14 NADPH (MNXM738702)
Not balanced or not checked.

The same reaction in each source database:
- ModelSEED rxn30458 (Fatty acid biosynthesis (n-C18:2); C182SN): 14 NADPH + 13 H+ + Acetoacetyl-ACP + 7 Malonyl-acyl-carrierprotein- = 8 H2O + 14 NADP + 7 CO2 + 7 ACP + Octadecynoyl-ACP
